Curated chemical-gene interactions, Comparative Toxicogenomics Database
Organism: Homo sapiens

The compound results in decreased prenylation of protein:
- RAB6A (PMID 16619218)

Effects on cell and tissue processes:
- the compound results in increased apoptotic process, in Myeloid Cells, Tumor Cells, Cultured (PMID 16619218)
- the compound results in decreased protein prenylation, in Myeloid Cells, Tumor Cells, Cultured (PMID 16619218)
- the compound results in decreased protein prenylation, in Lymphocytes, Cell Line, Transformed (PMID 27377765)
- the compound results in decreased protein prenylation, in THP-1 Cells (PMID 27377765)
- the compound results in decreased protein prenylation, in Blood, Leukocytes, Mononuclear (PMID 27377765)

Compound: 2-(3-pyridinyl)-1-hydroxyethylidene-1,1-phosphonocarboxylic acid (MeSH C410028)
